Organism: Homo sapiens

Ligands in cell-cell communication lists:
- CHAT (Choline O-acetyltransferase): listed by HPMR (via LIANA), OmniPath ligrecextra, Pavlicev 2017
- Acetylcholine: listed by MEBOCOST, MetaLinksDB; metabolite receptor; metabolite activation; metabolite binding; score 985
- (±)-Tryptophan: listed by MetaLinksDB; metabolite binding; score 800
- AGT (Angiotensinogen): listed by NicheNet v1; predicted
- APLN (Apelin): listed by NicheNet v1; predicted
- Acetylcholine (made or released through CHAT): listed by CellPhoneDB v5; Signaling by Acetylcholine; ligand-receptor
- Acetylcholine (made or released through SLC10A4+CHAT): listed by CellPhoneDB v5; Signaling by Choline acetyltransferase; ligand-receptor
- Acetylcholine (made or released through SLC18A3+CHAT): listed by CellPhoneDB v5; Signaling by Choline acetyltransferase; ligand-receptor
- Acetylcholine (made or released through SLC5A7+CHAT): listed by CellPhoneDB v5; Signaling by Choline acetyltransferase; ligand-receptor
- Ach (made or released through CHAT+SLC18A3): listed by NeuronChatDB; Neurotransmitter
- Amitriptyline: listed by MetaLinksDB; metabolite binding; score 978; metabolite inhibition
- Amoxapine: listed by MetaLinksDB; metabolite binding; score 354
- Arecoline: listed by MetaLinksDB; metabolite binding; score 953; metabolite activation
- C5 (Complement C5): listed by NicheNet v1; predicted
- CCL19 (C-C motif chemokine 19): listed by NicheNet v1; predicted
- CCL20 (C-C motif chemokine 20): listed by NicheNet v1; predicted
- CCL21 (C-C motif chemokine 21): listed by NicheNet v1; predicted
- CCL25 (C-C motif chemokine 25): listed by NicheNet v1; predicted
- CCL27 (C-C motif chemokine 27): listed by NicheNet v1; predicted
- CCL28 (C-C motif chemokine 28): listed by NicheNet v1; predicted
- CCL5 (C-C motif chemokine 5): listed by NicheNet v1; predicted
- CHAT+SLC10A4: listed by OmniPath ligrecextra; PMID 25176177, 33674322
- CHAT+SLC18A3: listed by OmniPath ligrecextra; PMID 25176177, 33674322
- CHAT+SLC5A7: listed by OmniPath ligrecextra; PMID 25176177, 33674322
- CORT (Cortistatin): listed by NicheNet v1; predicted
- CXCL10 (C-X-C motif chemokine 10): listed by NicheNet v1; predicted
- CXCL11 (C-X-C motif chemokine 11): listed by NicheNet v1; predicted
- CXCL12 (Stromal cell-derived factor 1): listed by NicheNet v1; predicted
- CXCL13 (C-X-C motif chemokine 13): listed by NicheNet v1; predicted
- CXCL16 (C-X-C motif chemokine 16): listed by NicheNet v1; predicted
- CXCL2 (C-X-C motif chemokine 2): listed by NicheNet v1; predicted
- CXCL3 (C-X-C motif chemokine 3): listed by NicheNet v1; predicted
- CXCL5 (C-X-C motif chemokine 5): listed by NicheNet v1; predicted
- CXCL6 (C-X-C motif chemokine 6): listed by NicheNet v1; predicted
- CXCL9 (C-X-C motif chemokine 9): listed by NicheNet v1; predicted
- Chlorpromazine: listed by MetaLinksDB; metabolite binding; score 939
- Desipramine: listed by MetaLinksDB; metabolite binding; score 940; metabolite inhibition
- Doxepin: listed by MetaLinksDB; metabolite binding; score 800; metabolite inhibition
- GAL (Galanin peptides): listed by NicheNet v1; predicted
- Hypoxanthine: listed by MetaLinksDB; metabolite binding; score 709
- INSL5 (Insulin-like peptide INSL5): listed by NicheNet v1; predicted
- L-Tryptophan: listed by MetaLinksDB; metabolite binding; score 800
- Maprotiline: listed by MetaLinksDB; metabolite binding; score 892; metabolite inhibition
- NPY (Pro-neuropeptide Y): listed by NicheNet v1; predicted
- Nortriptyline: listed by MetaLinksDB; metabolite binding; score 962; metabolite inhibition
- Orphenadrine: listed by MetaLinksDB; metabolite binding; score 799; metabolite inhibition
- Oxymetazoline: listed by MetaLinksDB; metabolite binding; score 253
- PDYN (Proenkephalin-B): listed by NicheNet v1; predicted
- PENK (Proenkephalin-A): listed by NicheNet v1; predicted
- PF4 (Platelet factor 4): listed by NicheNet v1; predicted
- PMCH (Pro-MCH): listed by NicheNet v1; predicted
- PNOC (Prepronociceptin): listed by NicheNet v1; predicted
- POMC (Pro-opiomelanocortin): listed by NicheNet v1; predicted
- PPBP (Platelet basic protein): listed by NicheNet v1; predicted
- PPY (Pancreatic polypeptide prohormone): listed by NicheNet v1; predicted
- PYY (Peptide YY): listed by NicheNet v1; predicted
- RLN3 (Relaxin-3): listed by NicheNet v1; predicted
- SAA1 (Serum amyloid A-1 protein): listed by NicheNet v1; predicted
- SLC10A4+SLC10A4+CHAT: listed by CellChatDB v2; Ach signalling; non-protein signaling; PMID 33674322, 25176177
- SLC18A3+CHAT: listed by CellChatDB v2; Ach signalling; non-protein signaling; PMID 33674322, 25176177
- SLC5A7+CHAT: listed by CellChatDB v2; Ach signalling; non-protein signaling; PMID 33674322, 25176177
- SST (Somatostatin): listed by NicheNet v1; predicted

Receptor: CHRM4
Protein name: Muscarinic acetylcholine receptor M4